succinyl-CoA(5-) (Homo sapiens): relations recorded in HumanCyc
Pathway Commons derived these pairs by rule from the database's reactions. Any PMIDs belong to those reactions, and may not test the pair.

succinyl-CoA(5-) is used to produce 3-oxo-fatty acyl-CoA.
succinyl-CoA(5-) reacts with 3-oxo monocarboxylic acid.